# The 4 TMS DUF420 (DUF420) Family (TC 9.B.300)

Transporter Classification Database family. Class 9: Incompletely Characterized Transport Systems; subclass 9.B: Putative transport proteins. 3 transport systems.

9.B.300.1.1  Uncharacterized protein of 142 aas and 4 TMSs
  Example: UP of Lokiarchaeum sp. GC14_75
  Protein: KKK43087.1 - hypothetical protein Lokiarch_29820 - Lokiarchaeum sp. GC14_75 - 4 TMS

9.B.300.1.2  Uncharacterized protein of 156 aas and 4 TMSs
  Example: UP of Chlamydia abortus
  Protein: SHE12484.1 - Predicted membrane protein - Chlamydia abortus - 4 TMS

9.B.300.1.3  DUF420 domain-containing protein of 153 aas and 4 TM
  Example: DUF420 protein of Planococcus antarcticus
  Protein: WP_006828861.1 - DUF420 domain-containing protein - Planococcus antarcticus - 4 TMS